RHEA:78943: dissimilatory sulfite reductase

Enzyme classification: EC 1.8.1.22, dissimilatory sulfite reductase
Equation: [DsrC protein]-trisulfide + NAD(+) + 3 H2O = [DsrC protein]-dithiol + sulfite + NADH + 3 H(+)
Left side:
- [DsrC protein]-trisulfide: GENERIC:19152; reactive part di-L-cysteinyl-trisulfide residue (CHEBI:229579)
- NAD(+) [NAD(1−)]: CHEBI:57540; formula C21H26N7O14P2, charge -1; SMILES NC(=O)c1ccc[n+]([C@@H]2O[C@H](COP(=O)([O-])OP(=O)([O-])OC[C@H]3O[C@@H](n4cnc5c(N)ncnc54)[C@H](O)[C@@H]3O)[C@@H](O)[C@H]2O)c1
- 3 x H2O [water]: CHEBI:15377; formula H2O, charge 0; SMILES O
Right side:
- [DsrC protein]-dithiol: GENERIC:11723; reactive part L-cysteine residue (CHEBI:29950, position C1); reactive part L-cysteine residue (CHEBI:29950, position C2)
- sulfite: CHEBI:17359; formula O3S, charge -2; SMILES O=S([O-])[O-]
- NADH [NADH(2−)]: CHEBI:57945; formula C21H27N7O14P2, charge -2; SMILES NC(=O)C1=CN([C@@H]2O[C@H](COP(=O)([O-])OP(=O)([O-])OC[C@H]3O[C@@H](n4cnc5c(N)ncnc54)[C@H](O)[C@@H]3O)[C@@H](O)[C@H]2O)C=CC1
- 3 x H(+) [hydron]: CHEBI:15378; formula H, charge 1; SMILES [H+]
Reaction SMILES (left to right): *NC(CSSSCC(N*)C(*)=O)C(*)=O.NC(=O)C1=CC=C[N+]([C@@H]2O[C@H](COP(=O)([O-])OP(=O)([O-])OC[C@H]3O[C@@H](N4C=NC5=C4N=CN=C5N)[C@H](O)[C@@H]3O)[C@@H](O)[C@H]2O)=C1.[H]O[H].[H]O[H].[H]O[H]>>*N[C@@H](CS)C(*)=O.*N[C@@H](CS)C(*)=O.O=S([O-])[O-].NC(=O)C1=CN([C@@H]2O[C@H](COP(=O)([O-])OP(=O)([O-])OC[C@H]3O[C@@H](N4C=NC5=C4N=CN=C5N)[C@H](O)[C@@H]3O)[C@@H](O)[C@H]2O)C=CC1.[H+].[H+].[H+]
Status: approved, chemically balanced.
Gene Ontology function: GO:0018551 dissimilatory sulfite reductase (NADH) activity
Cross-references: KEGG R00861; MetaCyc RXN-17803

Enzymes curated in Swiss-Prot (6 proteins, 4 organisms):
- Archaeoglobus fulgidus (strain ATCC 49558 / DSM 4304 / JCM 9628 / NBRC 100126 / VC-16): dsrA, Sulfite reductase, dissimilatory-type subunit alpha (Q59109; experimental; PMID:20822098, PMID:7691984); dsrB, Sulfite reductase, dissimilatory-type subunit beta (Q59110; experimental; PMID:7691984)
- Nitratidesulfovibrio vulgaris (strain ATCC 29579 / DSM 644 / CCUG 34227 / NCIMB 8303 / VKM B-1760 / Hildenborough) (Desulfovibrio vulgaris): dsvC, Sulfite reductase, dissimilatory-type subunit gamma (P45573; experimental; PMID:1555572); dsvB, Sulfite reductase, dissimilatory-type subunit beta (P45575; experimental; PMID:4725615, PMID:8033912)
- Allochromatium vinosum (strain ATCC 17899 / DSM 180 / NBRC 103801 / NCIMB 10441 / D) (Chromatium vinosum): dsrA, Sulfite reductase, dissimilatory-type subunit alpha (O33998; by similarity)
- Megalodesulfovibrio gigas (strain ATCC 19364 / DSM 1382 / NCIMB 9332 / VKM B-1759) (Desulfovibrio gigas): dsrB, Sulfite reductase, dissimilatory-type subunit beta (P94694; by similarity)

Literature: PMID:31854015
